Type: protein
Organism: Homo sapiens

Curated causal relations that act on it:
ATM (Serine-protein kinase ATM) up-regulates the activity of [this protein] by phosphorylation at Ser183 (GTGEEPGsQGLNGEA).
  Evidence (PMID 26324325; in vitro): ATM indeed mediated [this protein] phosphorylation at S183, and mutation of this residue (S183A) abrogated detection with the phospho-specific antibody

Regulated entity: PPM1G
Identifier: O15355
Protein name: Protein phosphatase 1G